Dynamics of starch biosynthetic enzymes during seed development
Reconstruction of protein networks from an atlas of maize seed proteotypes. Justin W. Walley, et al. Proc Natl Acad Sci U S A. 2013 Dec 3;110(49):E4808-E4817. PMC3856832, F5

Dynamics of starch biosynthetic enzymes during seed development. Heat maps depict the relative abundance of individual proteins throughout development. The green “P” denotes tissues in which the corresponding phosphoprotein was detected. The starch biosynthesis pathway was adapted from Comparot-Moss and Denyer ().

Candidate Homo sapiens genes, from OCR of the figure and alias matching: PPP1R14B, DAP, GPT, ENY2, ZBP1, ORM2, WDTC1, UGP2
